A biochemical reaction

## Equation
[Protein]-3-O-(N-acetyl-D-glucosaminyl)-L-serine + H2O <=> [Protein]-L-serine + N-Acetyl-D-glucosamine

## Compounds
H2O (C00001, H2O)
N-Acetyl-D-glucosamine (C00140, C8H15NO6)
[Protein]-L-serine (C02189, C4H6N2O3R2)
[Protein]-3-O-(N-acetyl-D-glucosaminyl)-L-serine (C19802, C12H19N3O8R2)

## Substrate-product pairs
[Protein]-L-serine / [Protein]-3-O-(N-acetyl-D-glucosaminyl)-L-serine (RC00059)
N-Acetyl-D-glucosamine / [Protein]-3-O-(N-acetyl-D-glucosaminyl)-L-serine (RC00451)

Name of this reaction: [protein]-3-O-(N-acetyl-D-glucosaminyl)-L-serine N-acetylglucosaminyl hydrolase
KEGG reaction R09672

## Enzymes
protein O-GlcNAcase (EC 3.2.1.169)

## Orthologs
protein O-GlcNAcase / histone acetyltransferase (NCOAT, MGEA5, K15719): human OGA

## Cross-references
RHEA: 48879
